Phloretin
Mammalia, Comparative Toxicogenomics Database, MeSH D010693

Interactions in context:
- Phloretin inhibits the reaction [SLC14A1 protein results in increased transport of Urea] (PMID 9019665)
- Phloretin inhibits the reaction [SLC14A2 protein results in increased transport of Urea] (PMID 9019665)
